Cation-chloride cotransporters in neuronal development, plasticity and disease
Cation-chloride cotransporters in neuronal development, plasticity and disease. Kai Kaila, et al. Nat Rev Neurosci. ;15(10):637-654. PMC4294553, F3

There are two major theories concerning the role of cation-chloride cotransporters (CCCs) in chronic pain, and more specifically in touch-evoked pain (allodynia). Under normal conditions (part a), the activation of Aβ fibres, the myelinated fibres responsible for light touch sensation, leads to primary afferent depolarization in C fibres and consequent presynaptic shunting inhibition of pain-conducting C fibres by dorsal horn GABAergic interneurons. This requires the expression of Na+–K+–2Cl− cotransporter 1 (NKCC1) in dorsal root ganglion (DRG) C fibre neurons. The inhibition blocks the signalling of the C fibres to lamina I projection neurons. Following injury, signalling cascades lead to phosphorylation and thereby kinetic activation of NKCC1 () in C fibre terminals. This may be linked to an increase in [Cl−]i, potentially converting Aβ fibre-mediated inhibition into frank excitation of C fibres and leading to activation of pain signalling via lamina I projection neurons. This provides a neurophysiological explanation for allodynia. Very recent evidence suggests that nociceptive-specific (NS) neurons in the deep laminae of the dorsal horn (lamina V) lose KCC2 expression following peripheral nerve injury (PNI), thereby altering the response of these neurons to GABA and unmasking an Aβ fibre-mediated input to NS neurons, effectively converting them to wide dynamic range (WDR) neurons (part b). As in the scenario outlined in part a, this gives the Aβ fibre pathway access to pain signalling through feedforward activation of projection neurons in lamina I/II. Importantly, conversion of NS neurons to WDR neurons following PNI is reversed by positive modulation of KCC2 and this treatment also reduces touch-evoked pain in behavioural assays. GABAAR, GABAA receptor.
